SynGO synapse annotation of Ntng2
Organism: Mus musculus
Type: Gene Ontology causal activity model
Rationale: Note: Netrin-G2; NTNG2 is a postsynaptic protein. Fig.4: "NGL-2 expression in heterologous cells induces functional presynaptic differentiation in contacting neurites." Fig.5: "Beads bearing the ectodomain of NGL-2 induce functional excitatory presynaptic differentiation in contacting neurites". Experimental description: Methods Immunoelectron microscopy. For quantitative electron microscopy, we used two immunoreacted sections from each of two rats labeled with secondary antibody to rabbit Fab fragments coupled to 10 nm gold particles (British BioCell). Coculture assay. Coculture assays were performed essentially as described (17,18). (ref. 17) Cell Culture. Hippocampal neuron cultures were prepared from E18 rat embryos. DNA constructs. Full-length mouse NGL-2 (DQ177325, aa 1-652; from a brain cDNA library; Clontech) and NGL-2 ΔC (1-649) were subcloned into pEGFP-N1.

Annotated activities:
1. activity of Ntng2 [cell-based assay, confocal microscopy, over expression analysis: PMID 16980967]
   part of: regulation of presynapse assembly (occurs in glutamatergic synapse (part of hippocampal formation)) [PMID 16980967]

Gene products: Ntng2